urb1 (ZFIN:ZDB-GENE-030131-5181)
GO-CAM causal activity model. Organism: Danio rerio.

Annotated activities:
- urb1 acts causally upstream of or within regulation of ribosome biogenesis [PMID 29246861]
- urb1 acts causally upstream of or within digestive tract development [PMID 29246861]